Organism: Homo sapiens
Source: CollecTRI2
Regulator class: transcription cofactor
Content: signed links from curated resources and from text mining of abstracts (ExTRI2); counts in brackets are statements of an increase or a decrease

Activated targets (25):
- ZFP36 (ZFP36 zinc finger CCCH-type): ExTRI2; PMID 1705005
- TSC22D3 (TSC22 domain family member 3): ExTRI2; PMID 16239257
- AHR (aryl hydrocarbon receptor): ExTRI2; PMID 16762319
- AR (androgen receptor): ExTRI2 (2 up, 0 down); PMID 23559371, 10607837, 18780293, 23270728
- CYP2B7P (cytochrome P450 family 2 subfamily B member 7, pseudogene): ExTRI2; PMID 15000748
- VDR (vitamin D receptor): ExTRI2 (3 up, 0 down); PMID 12893881, 12529369, 15225784, 11250942
- TBX19 (T-box transcription factor 19): ExTRI2; PMID 12970370
- NR3C1 (nuclear receptor subfamily 3 group C member 1): ExTRI2 (2 up, 0 down); PMID 21730049, 17475479
- CSN2 (casein beta): ExTRI2; PMID 12954634
- UGT1A1 (UDP glucuronosyltransferase family 1 member A1): ExTRI2; PMID 17297473
- CXADR (CXADR cell adhesion molecule): ExTRI2 (3 up, 0 down); PMID 17950690
- POMC (proopiomelanocortin): ExTRI2; PMID 12970370
- NR1I3 (nuclear receptor subfamily 1 group I member 3): ExTRI2 (3 up, 0 down); PMID 17950690, 12000748
- RUNX2 (RUNX family transcription factor 2): ExTRI2; PMID 24015505
- LYVE1 (lymphatic vessel endothelial hyaluronan receptor 1): ExTRI2; PMID 11577103
- JUNB (JunB proto-oncogene, AP-1 transcription factor subunit): ExTRI2; PMID 1705005
- ESR1 (estrogen receptor 1): ExTRI2 (2 up, 0 down); PMID 19095746, 23936147, 10207113, 19652917, 12714702
- TP53 (tumor protein p53): ExTRI2 (7 up, 1 down); PMID 28877474, 23388179, 24375404, 35034103, 23583237, 23056166, 21396915
- CDH2 (cadherin 2): ExTRI2; PMID 17297473
- CDKN1A (cyclin dependent kinase inhibitor 1A): ExTRI2; PMID 26044764
- NCOA3 (nuclear receptor coactivator 3): ExTRI2; PMID 15570056
- CYP21A2 (cytochrome P450 family 21 subfamily A member 2): ExTRI2; PMID 17950690
- TAS2R64P (taste 2 receptor member 64, pseudogene): ExTRI2 (3 up, 0 down); PMID 12403846, 11893728, 19095746
- MYC (MYC proto-oncogene, bHLH transcription factor): ExTRI2; PMID 18059336, 19095746
- ETV1 (ETS variant transcription factor 1): ExTRI2; PMID 14747462

Repressed targets (9):
- CDC25A (cell division cycle 25A): ExTRI2; PMID 14752278
- HOXB2 (homeobox B2): ExTRI2; PMID 17875935
- IGFBP5 (insulin like growth factor binding protein 5): ExTRI2 (0 up, 2 down); PMID 31109829
- MYB (MYB proto-oncogene, transcription factor): ExTRI2 (0 up, 3 down); PMID 31066170, 30781655, 9447996, 20672443
- PER2 (period circadian regulator 2): ExTRI2 (0 up, 4 down); PMID 19129230
- PPARGC1A (PPARG coactivator 1 alpha): ExTRI2 (1 up, 4 down); PMID 31066170, 31968688, 36583724, 20672443, 24216763
- RELA (RELA proto-oncogene, NF-kB subunit): ExTRI2; PMID 10840033
- SIRT7 (sirtuin 7): ExTRI2; PMID 24134843
- SLC2A4 (solute carrier family 2 member 4): ExTRI2; PMID 29069751

Targets with no sign in the literature, given a positive sign by the database's default rules (10):
- CDKN2B (cyclin dependent kinase inhibitor 2B): ExTRI2; PMID 1690264
- IRS1 (insulin receptor substrate 1): ExTRI2; PMID 22859932
- KLK3 (kallikrein related peptidase 3): ExTRI2; PMID 15059919
- KRT1 (keratin 1): ExTRI2; PMID 28157321
- NFE2L2 (NFE2 like bZIP transcription factor 2): ExTRI2; PMID 16756760
- PBX1 (PBX homeobox 1): ExTRI2; PMID 17875935
- PKNOX1 (PBX/knotted 1 homeobox 1): ExTRI2; PMID 17875935, 26979610
- SFTPB (surfactant protein B): TRRUST; PMID 11274148
- TEAD1 (TEA domain transcription factor 1): ExTRI2; PMID 15628970
- TMED2 (transmembrane p24 trafficking protein 2): ExTRI2; PMID 1690264

Regulator: MYBBP1A (MYB binding protein 1a)
